Organism: Saccharomyces cerevisiae (strain ATCC 204508 / S288c) (Baker's yeast)

Sub-pathway: L-serine from 3-phospho-D-glycerate
Step 1 of 3: D-3-phosphoglycerate dehydrogenase 1, gene SER3 (YER081W), UniProt P40054, EC 1.1.1.95, 1.1.1.399
  (2R)-3-phosphoglycerate + NAD(+) = 3-phosphooxypyruvate + NADH + H(+) [RHEA:12641]
  (R)-2-hydroxyglutarate + NAD(+) = 2-oxoglutarate + NADH + H(+) [RHEA:49612] PMID:26774271
Step 1 of 3: D-3-phosphoglycerate dehydrogenase 2, gene SER33 (YIL074C), UniProt P40510, EC 1.1.1.95, 1.1.1.399
  (2R)-3-phosphoglycerate + NAD(+) = 3-phosphooxypyruvate + NADH + H(+) [RHEA:12641]
  (R)-2-hydroxyglutarate + NAD(+) = 2-oxoglutarate + NADH + H(+) [RHEA:49612] PMID:26774271
Step 2 of 3: Phosphoserine aminotransferase, gene SER1 (YOR184W), UniProt P33330, EC 2.6.1.52
  O-phospho-L-serine + 2-oxoglutarate = 3-phosphooxypyruvate + L-glutamate [RHEA:14329] PMID:1326413
  4-(phosphooxy)-L-threonine + 2-oxoglutarate = (R)-3-hydroxy-2-oxo-4-phosphooxybutanoate + L-glutamate [RHEA:16573] PMID:1326413
  Cofactors: pyridoxal 5'-phosphate
  Evidence for the pathway: experimental (PMID:1326413)
Step 3 of 3: Phosphoserine phosphatase, gene SER2 (YGR208W), UniProt P42941, EC 3.1.3.3
  O-phospho-L-serine + H2O = L-serine + phosphate [RHEA:21208]
  O-phospho-D-serine + H2O = D-serine + phosphate [RHEA:24873]
  Cofactors: Mg(2+)

Pathway: L-serine biosynthesis (amino-acid biosynthesis) in Saccharomyces cerevisiae (strain ATCC 204508 / S288c) (Baker's yeast).
